Pathway figure: Investigation of the physiological response of radiation-induced cystitis patients using hyperbaric oxygen
Paper: Investigation of the physiological response of radiation-induced cystitis patients using hyperbaric oxygen. Farris Gulli, et al. Clin Transl Radiat Oncol. 2023 Jan;38:104-110. PMC9672132, F1
Text mining of the figure suggests these Homo sapiens genes: HMOX1, TNF, NOS2, BDNF, PTGS2, IL1B, MAPK1, NGF, CRH, TAC1, IL10, VEGFA, SOD2, CXCL12, JUN, IL6, IL1A, NTF3, TFF2, PARP1, MAPK3, IL4, CNTF, CCL5, F2

Caption: Pathway analysis to select genes of interest highlighted by the black arrows.
